Relations of Homo sapiens ISM2 in Comparative Toxicogenomics Database, through Pathway Commons

ISM2 is affected by 17beta-estradiol [PMID 20106945, 21632981]; 2,3,7,8-tetrachlorodibenzodioxine [PMID 26290441, 30096437]; Aflatoxin B2 alpha [PMID 30157460]; BKM120 [PMID 36139627]; Resveratrol [PMID 23557933]; benzo[a]pyrene [PMID 27901495, 30157460]; benzo[e]pyrene [PMID 30157460]; beta-naphthoflavone [PMID 32858204]; bisphenol A [PMID 30903817]; cyclosporin A [PMID 20106945, 21632981, 25562108]; methapyrilene [PMID 30157460]; pioglitazone [PMID 30031879]; quercetin [PMID 21632981]; sodium arsenite [PMID 25879800]; sotorasib [PMID 36139627]; trametinib [PMID 36139627]; tris(2-butoxyethyl) phosphate [PMID 29024780]; zoledronic acid [PMID 24714768].